MNXR157456: reaction in the MetaNetX namespace

Reaction: H2 (MNXM1108018) + an oxidized ferredoxin [iron-sulfur] cluster (MNXM178) = a reduced ferredoxin [iron-sulfur] cluster (MNXM169)
Not balanced or not checked.

The same reaction in each source database:
- BiGG FNRR3: 2 H+ + Reduced ferredoxin = Hydrogen + Oxidized ferredoxin
